Pathway: Secondary metabolite biosynthesis
Organism: Hypomyces subiculosus (Nectria subiculosa)

Class: Secondary metabolite biosynthesis

Member: Cytochrome P450 monooxygenase hmp1, gene hpm1, UniProt B3FWR7, EC 1.-.-.-
  Cofactors: heme
  Location: Membrane; Single-pass membrane protein
  Function: Cytochrome P450 monooxygenase; part of the gene cluster that mediates the biosynthesis of hypothemycin, a resorcylic acid lactone (RAL) that irreversibly inhibits a subset of protein kinases with a conserved cysteine in the ATP binding site such as human ERK2 (PubMed:18567690). The first step is performed by both PKSs hmp3 and hmp8 and leads to the production of 7',8'-dehydrozearalenol (DHZ) (PubMed:18567690, PubMed:20222707). The highly reducing PKS hpm8 synthesizes the reduced hexaketide (7S,11S,2E,8E)-7,11-dihydroxy-dodeca-2,8-dienoate, which is transferred downstream to the non-reducing PKS hpm3 (PubMed:20222707). Hpm3 then extends the reduced hexaketide to a nonaketide, after which regioselective cyclization and macrolactonization affords DHZ (PubMed:20222707). The next step is the conversion of DHZ into aigialomycin C and is performed by the O-methyltransferase hmp5, the FAD-binding monooxygenase hmp7, and the cytochrome P450 monooxygenase hmp1 (PubMed:18567690). The wide substrate tolerance of the hmp5 and hmp7 implies that the reactions from DHZ to aigialomycin C can occur in any order (PubMed:18567690). The steps from aigialomycin C to hypothemycin are less well established (PubMed:18567690). The FAD-linked oxidoreductase hmp9 presumably catalyzes oxidation of the C-6' hydroxyl to a ketone (PubMed:18567690). The timing of this oxidation is important, since the resulting enone functional group is a Michael acceptor that can react spontaneously with glutathione, an abundant metabolite in fungal cells (PubMed:18567690). The glutathione S-transferase hmp2 catalyzes cis-trans isomerization of the 7',8' double bond with equilibrium favoring the trans isomer (PubMed:18567690). The hpm6-encoded transporter might preferentially pump hypothemycin out of the cell relative to the trans isomer aigialomycin A. The cis-to-trans isomerization may be coupled with C-4' hydroxylation, since all known hypothemycin analogs containing the enone functional group also have hydroxyl groups at both C-4' and C-5' (PubMed:18567690).
  Evidence for the pathway: experimental (PMID:18567690)
Member: Glutathione S-transferase hmp2, gene hpm2, UniProt B3FWR8, EC 2.5.1.18
  RX + glutathione = an S-substituted glutathione + a halide anion + H(+) [RHEA:16437] PMID:18567690
  Evidence for the pathway: experimental (PMID:18567690)
Member: Non-reducing polyketide synthase hmp3, gene hpm3, UniProt B3FWS8, EC 2.3.1.-
  Function: Non-reducing polyketide synthase; part of the gene cluster that mediates the biosynthesis of hypothemycin, a resorcylic acid lactone (RAL) that irreversibly inhibits a subset of protein kinases with a conserved cysteine in the ATP binding site such as human ERK2 (PubMed:18567690). The first step is performed by both PKSs hmp3 and hmp8 and leads to the production of 7',8'-dehydrozearalenol (DHZ) (PubMed:18567690, PubMed:20222707). The highly reducing PKS hpm8 synthesizes the reduced hexaketide (7S,11S,2E,8E)-7,11-dihydroxy-dodeca-2,8-dienoate, which is transferred downstream to the non-reducing PKS hpm3 (PubMed:20222707). Hpm3 then extends the reduced hexaketide to a nonaketide, after which regioselective cyclization and macrolactonization affords DHZ (PubMed:20222707). The next step is the conversion of DHZ into aigialomycin C and is performed by the O-methyltransferase hmp5, the FAD-binding monooxygenase hmp7, and the cytochrome P450 monooxygenase hmp1 (PubMed:18567690). The wide substrate tolerance of the hmp5 and hmp7 implies that the reactions from DHZ to aigialomycin C can occur in any order (PubMed:18567690). The steps from aigialomycin C to hypothemycin are less well established (PubMed:18567690). The FAD-linked oxidoreductase hmp9 presumably catalyzes oxidation of the C-6' hydroxyl to a ketone (PubMed:18567690). The timing of this oxidation is important, since the resulting enone functional group is a Michael acceptor that can react spontaneously with glutathione, an abundant metabolite in fungal cells (PubMed:18567690). The glutathione S-transferase hmp2 catalyzes cis-trans isomerization of the 7',8' double bond with equilibrium favoring the trans isomer (PubMed:18567690). The hpm6-encoded transporter might preferentially pump hypothemycin out of the cell relative to the trans isomer aigialomycin A. The cis-to-trans isomerization may be coupled with C-4' hydroxylation, since all known hypothemycin analogs containing the enone functional group also have hydroxyl groups at both C-4' and C-5' (PubMed:18567690).
  Evidence for the pathway: experimental (PMID:18567690, PMID:20222707)
Member: Hypothemycin biosynthesis cluster protein hpm4, gene hpm4, UniProt B3FWS0
  Function: Part of the gene cluster that mediates the biosynthesis of hypothemycin, a resorcylic acid lactone (RAL) that irreversibly inhibits a subset of protein kinases with a conserved cysteine in the ATP binding site such as human ERK2 (PubMed:18567690). The first step is performed by both PKSs hmp3 and hmp8 and leads to the production of 7',8'-dehydrozearalenol (DHZ) (PubMed:18567690, PubMed:20222707). The highly reducing PKS hpm8 synthesizes the reduced hexaketide (7S,11S,2E,8E)-7,11-dihydroxy-dodeca-2,8-dienoate, which is transferred downstream to the non-reducing PKS hpm3 (PubMed:20222707). Hpm3 then extends the reduced hexaketide to a nonaketide, after which regioselective cyclization and macrolactonization affords DHZ (PubMed:20222707). The next step is the conversion of DHZ into aigialomycin C and is performed by the O-methyltransferase hmp5, the FAD-binding monooxygenase hmp7, and the cytochrome P450 monooxygenase hmp1 (PubMed:18567690). The wide substrate tolerance of the hmp5 and hmp7 implies that the reactions from DHZ to aigialomycin C can occur in any order (PubMed:18567690). The steps from aigialomycin C to hypothemycin are less well established (PubMed:18567690). The FAD-linked oxidoreductase hmp9 presumably catalyzes oxidation of the C-6' hydroxyl to a ketone (PubMed:18567690). The timing of this oxidation is important, since the resulting enone functional group is a Michael acceptor that can react spontaneously with glutathione, an abundant metabolite in fungal cells (PubMed:18567690). The glutathione S-transferase hmp2 catalyzes cis-trans isomerization of the 7',8' double bond with equilibrium favoring the trans isomer (PubMed:18567690). The hpm6-encoded transporter might preferentially pump hypothemycin out of the cell relative to the trans isomer aigialomycin A. The cis-to-trans isomerization may be coupled with C-4' hydroxylation, since all known hypothemycin analogs containing the enone functional group also have hydroxyl groups at both C-4' and C-5' (PubMed:18567690).
  Evidence for the pathway: experimental (PMID:18567690)
Member: O-methyltransferase hmp5, gene hpm5, UniProt B3FWS1, EC 2.1.1.-
  Function: O-methyltransferase; part of the gene cluster that mediates the biosynthesis of hypothemycin, a resorcylic acid lactone (RAL) that irreversibly inhibits a subset of protein kinases with a conserved cysteine in the ATP binding site such as human ERK2 (PubMed:18567690). The first step is performed by both PKSs hmp3 and hmp8 and leads to the production of 7',8'-dehydrozearalenol (DHZ) (PubMed:18567690, PubMed:20222707). The highly reducing PKS hpm8 synthesizes the reduced hexaketide (7S,11S,2E,8E)-7,11-dihydroxy-dodeca-2,8-dienoate, which is transferred downstream to the non-reducing PKS hpm3 (PubMed:20222707). Hpm3 then extends the reduced hexaketide to a nonaketide, after which regioselective cyclization and macrolactonization affords DHZ (PubMed:20222707). The next step is the conversion of DHZ into aigialomycin C and is performed by the O-methyltransferase hmp5, the FAD-binding monooxygenase hmp7, and the cytochrome P450 monooxygenase hmp1 (PubMed:18567690). The wide substrate tolerance of the hmp5 and hmp7 implies that the reactions from DHZ to aigialomycin C can occur in any order (PubMed:18567690). The steps from aigialomycin C to hypothemycin are less well established (PubMed:18567690). The FAD-linked oxidoreductase hmp9 presumably catalyzes oxidation of the C-6' hydroxyl to a ketone (PubMed:18567690). The timing of this oxidation is important, since the resulting enone functional group is a Michael acceptor that can react spontaneously with glutathione, an abundant metabolite in fungal cells (PubMed:18567690). The glutathione S-transferase hmp2 catalyzes cis-trans isomerization of the 7',8' double bond with equilibrium favoring the trans isomer (PubMed:18567690). The hpm6-encoded transporter might preferentially pump hypothemycin out of the cell relative to the trans isomer aigialomycin A. The cis-to-trans isomerization may be coupled with C-4' hydroxylation, since all known hypothemycin analogs containing the enone functional group also have hydroxyl groups at both C-4' and C-5' (PubMed:18567690).
  Evidence for the pathway: experimental (PMID:18567690)
Member: FAD-binding monooxygenase hmp7, gene hpm7, UniProt B3FWS3, EC 1.14.13.-
  Cofactors: FAD
  Function: FAD-binding monooxygenase; part of the gene cluster that mediates the biosynthesis of hypothemycin, a resorcylic acid lactone (RAL) that irreversibly inhibits a subset of protein kinases with a conserved cysteine in the ATP binding site such as human ERK2 (PubMed:18567690). The first step is performed by both PKSs hmp3 and hmp8 and leads to the production of 7',8'-dehydrozearalenol (DHZ) (PubMed:18567690, PubMed:20222707). The highly reducing PKS hpm8 synthesizes the reduced hexaketide (7S,11S,2E,8E)-7,11-dihydroxy-dodeca-2,8-dienoate, which is transferred downstream to the non-reducing PKS hpm3 (PubMed:20222707). Hpm3 then extends the reduced hexaketide to a nonaketide, after which regioselective cyclization and macrolactonization affords DHZ (PubMed:20222707). The next step is the conversion of DHZ into aigialomycin C and is performed by the O-methyltransferase hmp5, the FAD-binding monooxygenase hmp7, and the cytochrome P450 monooxygenase hmp1 (PubMed:18567690). The wide substrate tolerance of the hmp5 and hmp7 implies that the reactions from DHZ to aigialomycin C can occur in any order (PubMed:18567690). The steps from aigialomycin C to hypothemycin are less well established (PubMed:18567690). The FAD-linked oxidoreductase hmp9 presumably catalyzes oxidation of the C-6' hydroxyl to a ketone (PubMed:18567690). The timing of this oxidation is important, since the resulting enone functional group is a Michael acceptor that can react spontaneously with glutathione, an abundant metabolite in fungal cells (PubMed:18567690). The glutathione S-transferase hmp2 catalyzes cis-trans isomerization of the 7',8' double bond with equilibrium favoring the trans isomer (PubMed:18567690). The hpm6-encoded transporter might preferentially pump hypothemycin out of the cell relative to the trans isomer aigialomycin A. The cis-to-trans isomerization may be coupled with C-4' hydroxylation, since all known hypothemycin analogs containing the enone functional group also have hydroxyl groups at both C-4' and C-5' (PubMed:18567690).
  Evidence for the pathway: experimental (PMID:18567690)
Member: Reducing polyketide synthase hmp8, gene hpm8, UniProt B3FWT3, EC 2.3.1.-
  Function: Reducing polyketide synthase; part of the gene cluster that mediates the biosynthesis of hypothemycin, a resorcylic acid lactone (RAL) that irreversibly inhibits a subset of protein kinases with a conserved cysteine in the ATP binding site such as human ERK2 (PubMed:18567690, PubMed:20222707, PubMed:22406519, PubMed:23356934). The first step is performed by both PKSs hmp3 and hmp8 and leads to the production of 7',8'-dehydrozearalenol (DHZ) (PubMed:18567690, PubMed:20222707). The highly reducing PKS hpm8 synthesizes the reduced hexaketide (7S,11S,2E,8E)-7,11-dihydroxy-dodeca-2,8-dienoate, which is transferred downstream to the non-reducing PKS hpm3 (PubMed:20222707, PubMed:22406519, PubMed:23356934). Hpm3 then extends the reduced hexaketide to a nonaketide, after which regioselective cyclization and macrolactonization affords DHZ (PubMed:20222707, PubMed:22406519, PubMed:23356934). The next step is the conversion of DHZ into aigialomycin C and is performed by the O-methyltransferase hmp5, the FAD-binding monooxygenase hmp7, and the cytochrome P450 monooxygenase hmp1 (PubMed:18567690). The wide substrate tolerance of the hmp5 and hmp7 implies that the reactions from DHZ to aigialomycin C can occur in any order (PubMed:18567690). The steps from aigialomycin C to hypothemycin are less well established (PubMed:18567690). The FAD-linked oxidoreductase hmp9 presumably catalyzes oxidation of the C-6' hydroxyl to a ketone (PubMed:18567690). The timing of this oxidation is important, since the resulting enone functional group is a Michael acceptor that can react spontaneously with glutathione, an abundant metabolite in fungal cells (PubMed:18567690). The glutathione S-transferase hmp2 catalyzes cis-trans isomerization of the 7',8' double bond with equilibrium favoring the trans isomer (PubMed:18567690). The hpm6-encoded transporter might preferentially pump hypothemycin out of the cell relative to the trans isomer aigialomycin A. The cis-to-trans isomerization may be coupled with C-4' hydroxylation, since all known hypothemycin analogs containing the enone functional group also have hydroxyl groups at both C-4' and C-5' (PubMed:18567690).
  Evidence for the pathway: experimental (PMID:18567690)
Member: FAD-linked oxidoreductase hmp9, gene hpm9, UniProt B3FWS5, EC 1.-.-.-
  Function: FAD-linked oxidoreductase; part of the gene cluster that mediates the biosynthesis of hypothemycin, a resorcylic acid lactone (RAL) that irreversibly inhibits a subset of protein kinases with a conserved cysteine in the ATP binding site such as human ERK2 (PubMed:18567690). The first step is performed by both PKSs hmp3 and hmp8 and leads to the production of 7',8'-dehydrozearalenol (DHZ) (PubMed:18567690, PubMed:20222707). The highly reducing PKS hpm8 synthesizes the reduced hexaketide (7S,11S,2E,8E)-7,11-dihydroxy-dodeca-2,8-dienoate, which is transferred downstream to the non-reducing PKS hpm3 (PubMed:20222707). Hpm3 then extends the reduced hexaketide to a nonaketide, after which regioselective cyclization and macrolactonization affords DHZ (PubMed:20222707). The next step is the conversion of DHZ into aigialomycin C and is performed by the O-methyltransferase hmp5, the FAD-binding monooxygenase hmp7, and the cytochrome P450 monooxygenase hmp1 (PubMed:18567690). The wide substrate tolerance of the hmp5 and hmp7 implies that the reactions from DHZ to aigialomycin C can occur in any order (PubMed:18567690). The steps from aigialomycin C to hypothemycin are less well established (PubMed:18567690). The FAD-linked oxidoreductase hmp9 presumably catalyzes oxidation of the C-6' hydroxyl to a ketone (PubMed:18567690). The timing of this oxidation is important, since the resulting enone functional group is a Michael acceptor that can react spontaneously with glutathione, an abundant metabolite in fungal cells (PubMed:18567690). The glutathione S-transferase hmp2 catalyzes cis-trans isomerization of the 7',8' double bond with equilibrium favoring the trans isomer (PubMed:18567690). The hpm6-encoded transporter might preferentially pump hypothemycin out of the cell relative to the trans isomer aigialomycin A. The cis-to-trans isomerization may be coupled with C-4' hydroxylation, since all known hypothemycin analogs containing the enone functional group also have hydroxyl groups at both C-4' and C-5' (PubMed:18567690).
  Evidence for the pathway: experimental (PMID:18567690)
